Niflumic Acid
Bos taurus, Comparative Toxicogenomics Database, MeSH D009544

Effects on cell and tissue processes:
- Niflumic Acid inhibits the reaction [Thapsigargin results in increased manganese ion transmembrane transport], in Adrenal Medulla, Chromaffin Cells, Cells, Cultured (PMID 12183654)
- Niflumic Acid inhibits the reaction [[Thapsigargin results in increased manganese ion transmembrane transport] which results in increased uptake of Manganese], in Adrenal Medulla, Chromaffin Cells, Cells, Cultured (PMID 12183654)
